Anoctamin-7 (gene ANO7, UniProt Q6IWH7, HMDBP07445, locus 2q37.3); also called D-TMPP, Dresden transmembrane protein of the prostate, IPCA-5, New gene expressed in prostate, Prostate cancer-associated protein 5, Transmembrane protein 16G

Organism: Homo sapiens
Location: Isoform 2:Cytoplasm; cytosol
General function: Involved in chloride channel activity
Specific function: May act as a calcium-activated chloride channel. May play a role in cell-cell interactions
Domains: DUF590 (PF04547)

Associated metabolites:
Calcium; Chloride ion

References:
PMID 18724360, PMID 14981236, PMID 10613842, PMID 15375614, PMID 15761874, PMID 17308099